SQOR (Homo sapiens): relations recorded in Comparative Toxicogenomics Database
This database curates links between chemicals and genes. Its gene-to-gene pairs are inferred by rule, often only because both genes are linked to the same chemical, so the cited papers may not show a direct effect.

SQOR has its expression controlled by NOG [PMID 27188386]; TGFB1 [PMID 30165855].
SQOR has its state changed by AQP7 [PMID 11972053, 32406909]; AQP9 [PMID 11972053, 19341753, 32406909]; AS3MT [PMID 28537708, 32406909]; CTSL [PMID 23968587, 32406909]; GSTO1 [PMID 16930657, 32406909]; PNP [PMID 12928150, 19248796, 32406909]; SLCO1B1 [PMID 16479312, 32406909].
SQOR is affected by (-)-epigallocatechin 3-gallate [PMID 22079256]; 17beta-estradiol [PMID 20106945, 22574217, 30165855]; 2,3,7,8-tetrachlorodibenzodioxine [PMID 16443690, 20106945, 21632981, 33387578]; 2,3-dimethoxynaphthalene-1,4-dione [PMID 17547211]; 4,4'-sulfonyldiphenol [PMID 34186270]; 5-aza-2'-deoxycytidine [PMID 19194470]; Bisphenol B [PMID 34186270]; Enterolactone [PMID 19167446]; Lactic Acid [PMID 30851411]; N(alpha)-methyl-L-tryptophan [PMID 31054353]; N-nitrosodimethylamine [PMID 17547211]; Resveratrol [PMID 19167446, 23557933]; all-trans-retinoic acid [PMID 33167477]; aristolochic acid A [PMID 33212167]; arsenite(3-) [PMID 32406909]; benzo[a]pyrene [PMID 15034205, 20106945, 21632981, 21715664, 22209252, 22228805 and 4 more]; bis(2-ethylhexyl) phthalate [PMID 31163220]; bisphenol A [PMID 25047013, 30248606, 30951980, 33221593, 34186270]; bisphenol F [PMID 34186270]; carcinogenic agent [PMID 22269147]; chromium(6+) [PMID 30690063]; cisplatin [PMID 27594783]; copper(II) sulfate [PMID 19549813]; coumestrol [PMID 19167446]; cyclosporin A [PMID 20106945, 25562108, 33631201].
SQOR is affected by dexamethasone [PMID 25047013]; dicrotophos [PMID 28302478]; dorsomorphin [PMID 27188386]; doxorubicin [PMID 29803840]; hydrogen peroxide [PMID 20044591, 23410634]; ivermectin [PMID 32959892]; lithium chloride [PMID 23527032]; menadione [PMID 23410634]; mutagen [PMID 22269147]; nickel atom [PMID 23195993]; nickel sulfate [PMID 22714537]; panobinostat [PMID 26272509, 27188386]; paracetamol [PMID 21420995]; perfluorooctanoic acid [PMID 26879310]; potassium chromate [PMID 22079256, 22714537]; potassium dichromate [PMID 23718831]; progesterone [PMID 21795739]; quercetin [PMID 21632981]; rotenone [PMID 29955902]; sodium arsenite [PMID 16014739, 22714537, 29361514]; sunitinib [PMID 31533062]; tert-butyl hydroperoxide [PMID 23410634]; tris(2-butoxyethyl) phosphate [PMID 29024780]; valproic acid [PMID 19101580, 23179753, 24383497, 25064622, 26272509, 27188386 and 1 more]; zoledronic acid [PMID 24714768].
SQOR is in a complex with G3BP1.